D-glucosaminate PTS system EIIA component
KEGG ortholog K17464
Symbol: dgaA
EC: 2.7.1.203

Reactions catalysed
  2-Amino-2-deoxy-D-gluconate + Protein N(pi)-phospho-L-histidine <=> D-Glucosaminate-6-phosphate + Protein histidine (R10407)

Pathways
  Pentose phosphate pathway (map00030)
  Microbial metabolism in diverse environments (map01120)
  Phosphotransferase system (PTS) (map02060)

Functional classification
  KEGG Orthology (KO) > Brite Hierarchies > Protein families: signaling and cellular processes > Transporters
  Enzymes > 2. Transferases > 2.7  Transferring phosphorus-containing groups > 2.7.1  Phosphotransferases with an alcohol group as acceptor > 2.7.1.203  protein-Npi-phosphohistidine---D-glucosaminate phosphotransferase
  Transporters > Phosphotransferase system (PTS) > Enzyme II > D-Glucosaminate-specific II component

Cross-references
  COG: COG2893
  GO: 0008982
  TC: 4.A.6.1.17

References
  Miller KA et al. Salmonella utilizes D-glucosaminate via a mannose family phosphotransferase system permease and associated enzymes. J Bacteriol 195:4057-66 (2013) PMID:23836865
